BioModels MODEL2021747594: Ma2007_HumanMetabol_wEnergy (part 13 of 13)

Publication: PMID 17882155

2505. RE2656: Retinol <=> 9-cis-retinol
2506. RE1938: NADPH + Oxygen + H+ + Retinol => H2O + NADP+ + 4-hydroxyvitamin A1
2507. RE2251: Retinol <=> H2O + anhydroretinol
2508. RE2657: Retinol <=> 13-cis-retinol
2509. R02902: Retinoate + UDPglucuronate => all-trans-Retinoyl-beta-glucuronide + UDP
2510. RE2658: Retinoate <=> 9-cis-retinoate
2511. RE2659: Retinoate <=> 13-cis-retinoate
2512. RE1908: NADPH + Oxygen + H+ + Retinoate => H2O + NADP+ + 4-hydroxy-all-trans-retinoate
2513. RE1943: NADPH + Oxygen + H+ + Retinoate => H2O + NADP+ + 18-hydroxy-all-trans-retinoate
2514. R03048: 11-cis-Retinol + NAD+ <=> 11-cis-Retinal + NADH
2515. RE2669: H2O + Retinyl ester <=> H+ + Retinol + Carboxylate
2516. R00032: beta-Carotene + Oxygen => Retinal
2517. RE2152: H2O + NAD+ + vitamin A2 <=> NADH + H+ + all-trans-3,4-didehydroretinoate
2518. RE1907: 9-cis-retinoate <=> 9,13-cis-retinoate
2519. RE1941: NADPH + Oxygen + H+ + 9-cis-retinoate => H2O + NADP+ + 4-oxo-9-cis-retinoate
2520. RE2150: UDPglucuronate + 9-cis-retinoate => UDP + 9-cis-retinoyl-beta-D-glucuronide
2521. RE1900: NAD+ + 9-cis-retinol <=> NADH + H+ + 9-cis-retinal
2522. RE1939: NADPH + Oxygen + H+ + 4-hydroxyvitamin A1 => H2O + NADP+ + 4-oxovitamin A1
2523. RE2147: UDPglucuronate + 13-cis-retinoate => UDP + 13-cis-retinoyl-beta-D-glucuronide
2524. RE2248: NADPH + Oxygen + H+ + 13-cis-retinoate => H2O + NADP+ + 5,6-epoxy-13-cis-retinoate
2525. RE2249: NADPH + Oxygen + H+ + 13-cis-retinoate => H2O + NADP+ + 5,8-epoxy-13-cis-retinoate
2526. RE1942: NADPH + Oxygen + H+ + 13-cis-retinoate => H2O + NADP+ + 4-oxo-13-cis-retinoate
2527. RE2146: UDPglucuronate + rac-5,6-epoxy-retinoate => UDP + rac-5,6-epoxy-retinoyl-beta-D-glucuronide
2528. RE1940: NADPH + Oxygen + H+ + 4-hydroxy-all-trans-retinoate => H2O + NADP+ + 4-oxo-all-trans-retinoate
2529. RE2148: UDPglucuronate + 4-hydroxy-all-trans-retinoate => H+ + UDP + rac-4-hydroxy-4-O-(beta-D-glucuronide)-all-trans-retinoate
2530. RE2149: UDPglucuronate + 4-hydroxy-all-trans-retinyl acetate => H+ + UDP + rac-4-hydroxy-4-O-(beta-D-glucuronide)-all-trans-retinyl acetate
2531. RE1901: H2O + NAD+ + 9-cis-retinal <=> NADH + H+ + 9-cis-retinoate
2532. RE1905: NADPH + Oxygen + H+ + 9-cis-retinal => H2O + NADP+ + 4-OH-9-cis-retinal
2533. RE3050: H2O + NAD+ + 13-cis-retinal <=> NADH + H+ + Retinoate
2534. RE1903: H2O + NAD+ + 13-cis-retinal <=> NADH + H+ + 13-cis-retinoate
2535. RE1904: NADPH + Oxygen + H+ + 13-cis-retinal => H2O + NADP+ + 4-OH-13-cis-retinal
2536. RE1902: NAD+ + 13-cis-retinol <=> NADH + H+ + 13-cis-retinal
2537. RE1937: NADPH + Oxygen + H+ + 4-OH-9-cis-retinal => H2O + NADP+ + 4-oxo-9-cis-retinal
2538. RE1936: NADPH + Oxygen + H+ + 4-OH-retinal => H2O + NADP+ + 4-oxoretinal
2539. RE2252: NADPH + H+ + 4-oxo-9-cis-retinoate <=> NADP+ + 9-cis-4-oxo-13,14-dihydro-retinoate
2540. RE2151: UDPglucuronate + 4-oxo-9-cis-retinoate => UDP + 4-oxo-9-cis-retinoyl-beta-glucuronide
2541. RE2138: N-retinylidene-N-retinylethanolamine <=> iso-A2E(13-cis)
2542. RE2139: N-retinylidene-N-retinylethanolamine <=> iso-A2E(11-cis)
2543. RE2140: N-retinylidene-N-retinylethanolamine <=> iso-A2E(9-cis)
2544. RE2141: N-retinylidene-N-retinylethanolamine <=> iso-A2E(9,13-di-cis)
2545. RE2202: N-retinylidene-N-retinylethanolamine <=> iso-A2E(9'-cis)
2546. RE2203: N-retinylidene-N-retinylethanolamine <=> iso-A2E(11'-cis)
2547. RE2250: 13,14-epoxy-retinol <=> 14-hydroxy-4,14-retro-retinol
2548. RE2452: H2O + 13,14-epoxy-retinol <=> 13,14-dihydroxy-retinol
2549. RE3007: Oxygen + 9-cis-beta-carotene => 9-cis-retinal
2550. RE2674: H2O + A2PE <=> Phosphatidate + H+ + N-retinylidene-N-retinylethanolamine
2551. RE2673: Acceptor + A2PE-H2 <=> Reduced acceptor + A2PE
2552. RE2819: H2O + Thiamin diphosphate <=> Orthophosphate + H+ + Thiamin monophosphate
2553. R00616: ATP + Thiamin diphosphate => ADP + Thiamin triphosphate
2554. R00619: ATP + Thiamin => AMP + Thiamin diphosphate
2555. RE2820: H2O + Thiamin monophosphate <=> Orthophosphate + Thiamin
2556. R00618: Thiamin triphosphate + H2O => Thiamin diphosphate + Orthophosphate
2557. RE2493: S-Adenosyl-L-methionine + Cob(II)alamin => S-Adenosyl-L-homocysteine + Methylcobalamin
2558. R00107: NADPH + Aquacob(III)alamin + H+ <=> NADP+ + Cob(II)alamin + H2O
2559. RN0033: Cyanocob(III)alamin <=> Cob(II)alamin
2560. R00160: FAD + H2O => AMP + FMN
2561. RE3347: FAD + H+ + NAD(P)H <=> FADH2 + NAD(P)+
2562. R00161: ATP + FMN => Pyrophosphate + FAD
2563. R00548: FMN + H2O => Riboflavin + Orthophosphate
2564. RE3350: FMN + NADPH + H+ <=> Reduced FMN + NADP+
2565. R00549: ATP + Riboflavin => ADP + FMN
2566. RE2817: Reduced FMN + NADP+ <=> FMN + NADPH + H+
2567. R00555: NAD+ + L-Arginine <=> Nicotinamide + N(omega)-(ADP-D-ribosyl)-L-arginine
2568. R00104: ATP + NAD+ => ADP + NADP+
2569. R00112: NADPH + NAD+ <=> NADP+ + NADH
2570. R00102: NAD+ + H2O => Nicotinamide + ADPribose
2571. R00103: NAD+ + H2O => AMP + Nicotinamide D-ribonucleotide
2572. R00100: NADH + Ferricytochrome b5 <=> NAD+ + Ferrocytochrome b5
2573. R00119: NADP+ + H2O => Nicotinamide + ADPribose 2'-phosphate
2574. R01269: S-Adenosyl-L-methionine + Nicotinamide => S-Adenosyl-L-homocysteine + 1-Methylnicotinamide
2575. R00137: ATP + Nicotinamide D-ribonucleotide => Pyrophosphate + NAD+
2576. R01271: Nicotinamide D-ribonucleotide + Pyrophosphate => Nicotinamide + 5-Phospho-alpha-D-ribose 1-diphosphate
2577. R02323: Nicotinamide D-ribonucleotide + H2O => N-Ribosylnicotinamide + Orthophosphate
2578. R00257: ATP + Deamino-NAD+ + L-Glutamine + H2O => AMP + Pyrophosphate + NAD+ + L-Glutamate
2579. R03004: Deamino-NAD+ + H2O => AMP + Nicotinate D-ribonucleotide
2580. R01724: Nicotinate D-ribonucleotide + Pyrophosphate => Nicotinate + 5-Phospho-alpha-D-ribose 1-diphosphate
2581. R03005: ATP + Nicotinate D-ribonucleotide => Pyrophosphate + Deamino-NAD+
2582. R03348: Nicotinate D-ribonucleotide + Pyrophosphate + CO2 => Pyridine-2,3-dicarboxylate + 5-Phospho-alpha-D-ribose 1-diphosphate
2583. R03346: Nicotinate D-ribonucleotide + H2O => Nicotinate D-ribonucleoside + Orthophosphate
2584. R04085: 1-Methylnicotinamide + Oxygen + H2O => N1-Methyl-4-pyridone-5-carboxamide + N1-Methyl-2-pyridone-5-carboxamide + H2O2
2585. R02294: N-Ribosylnicotinamide + Orthophosphate => Nicotinamide + alpha-D-Ribose 1-phosphate
2586. R02295: Nicotinate D-ribonucleoside + Orthophosphate => Nicotinate + alpha-D-Ribose 1-phosphate
2587. R02971: ATP + Pantetheine => ADP + Pantetheine 4'-phosphate
2588. RE2776: H2O + Pantetheine <=> Cysteamine + Pantothenate
2589. R03018: ATP + Pantothenate => ADP + D-4'-Phosphopantothenate
2590. R00130: ATP + Dephospho-CoA => ADP + CoA
2591. R03036: Dephospho-CoA + H2O <=> Pantetheine 4'-phosphate + AMP
2592. R03035: ATP + Pantetheine 4'-phosphate => Pyrophosphate + Dephospho-CoA
2593. R04230: ATP + D-4'-Phosphopantothenate + L-Cysteine => ADP + Orthophosphate + (R)-4'-Phosphopantothenoyl-L-cysteine
2594. R04233: CTP + D-4'-Phosphopantothenate + L-Cysteine => CDP + Orthophosphate + (R)-4'-Phosphopantothenoyl-L-cysteine
2595. R04391: ATP + N-((R)-Pantothenoyl)-L-cysteine => ADP + (R)-4'-Phosphopantothenoyl-L-cysteine
2596. R03269: (R)-4'-Phosphopantothenoyl-L-cysteine => Pantetheine 4'-phosphate + CO2
2597. R00174: ATP + Pyridoxal => ADP + Pyridoxal phosphate
2598. R01709: Pyridoxal + Oxygen + H2O => 4-Pyridoxate + O2.-
2599. R01711: Pyridoxine + Oxygen => Pyridoxal + H2O2
2600. R01909: ATP + Pyridoxine => ADP + Pyridoxine phosphate
2601. R01710: Pyridoxamine + H2O + Oxygen => Pyridoxal + NH3 + H2O2
2602. R02493: ATP + Pyridoxamine => ADP + Pyridoxamine phosphate
2603. R00278: Pyridoxine phosphate + Oxygen => H2O2 + Pyridoxal phosphate
2604. R00277: Pyridoxamine phosphate + H2O + Oxygen => Pyridoxal phosphate + NH3 + H2O2
2605. R04241: ATP + Tetrahydrofolyl-[Glu](n) + L-Glutamate => ADP + Orthophosphate + Tetrahydrofolyl-[Glu](n)
2606. R00942: ATP + Tetrahydrofolate + L-Glutamate => ADP + Orthophosphate + Tetrahydrofolyl-[Glu](2)
2607. R00943: Tetrahydrofolate + Formate + ATP => ADP + Orthophosphate + 10-Formyltetrahydrofolate
2608. R00936: Tetrahydrofolate + NAD+ <=> Dihydrofolate + NADH + H+
2609. R00939: Tetrahydrofolate + NADP+ <=> Dihydrofolate + NADPH + H+
2610. R00937: Tetrahydrofolate + NAD+ <=> Folate + NADH
2611. R00940: Tetrahydrofolate + NADP+ <=> Folate + NADPH
2612. R01222: 5,10-Methylenetetrahydrofolate + FADH2 <=> 5-Methyltetrahydrofolate + FAD
2613. R01218: 5,10-Methylenetetrahydrofolate + NAD+ <=> 5,10-Methenyltetrahydrofolate + NADH
2614. R01220: 5,10-Methylenetetrahydrofolate + NADP+ <=> 5,10-Methenyltetrahydrofolate + NADPH
2615. R00941: 10-Formyltetrahydrofolate + NADP+ + H2O => Tetrahydrofolate + CO2 + NADPH
2616. R01654: ATP + 10-Formyltetrahydrofolate + L-Glutamate => ADP + Orthophosphate + 10-Formyltetrahydrofolyl L-glutamate
2617. R02235: Dihydrofolate + NAD+ <=> Folate + NADH + H+
2618. R02236: Dihydrofolate + NADP+ <=> Folate + NADPH + H+
2619. R01224: 5-Methyltetrahydrofolate + NADP+ <=> 5,10-Methylenetetrahydrofolate + NADPH + H+
2620. R01655: 5,10-Methenyltetrahydrofolate + H2O <=> 10-Formyltetrahydrofolate + H+
2621. R02302: 5-Formiminotetrahydrofolate => 5,10-Methenyltetrahydrofolate + NH3
2622. R02237: ATP + Dihydropteroate + L-Glutamate => ADP + Orthophosphate + Dihydrofolate
2623. R03189: 5-Formyltetrahydrofolate + L-Glutamate <=> Tetrahydrofolate + N-Formyl-L-glutamate
2624. R02300: 5-Formyltetrahydrofolate => 5,10-Methenyltetrahydrofolate + H2O
2625. R02301: ATP + 5-Formyltetrahydrofolate => ADP + Orthophosphate + 5,10-Methenyltetrahydrofolate
2626. R04242: Tetrahydrofolyl-[Glu](n) <=> Poly-L-glutamate + Tetrahydrofolate
2627. R05197: ATP + 10-Formyltetrahydrofolyl L-glutamate + L-Glutamate => ADP + Orthophosphate + 10-Formyltetrahydrofolylpolyglutamate
2628. RE2899: Dehydroascorbate + Dihydrolipoate <=> Ascorbate + Lipoate
2629. RE2798: Dehydroascorbate + H2O <=> (4R,5S)-4,5,6-Trihydroxy-2,3-dioxohexanoate
2630. RE2895: Ascorbate + Phenylacetaldehyde <=> alpha-Tocopherol + Monodehydroascorbate
2631. RE2898: hydroxyl radical + Monodehydroascorbate <=> Dehydroascorbate + H2O
2632. RE2503: (4R,5S)-4,5,6-Trihydroxy-2,3-dioxohexanoate + H2O <=> Oxalate + H+ + L-threose
2633. RE2218: 2,3-dioxo-D-gulonate + Oxygen => Oxalate + Threonate
2634. RE2897: Ascorbate + alpha-tocotrienoxyl radical <=> alpha-Tocotrienol + Monodehydroascorbate
2635. R03311: Cholesta-5,7-dien-3beta-ol <=> Vitamin D3
2636. R03610: Calcidiol + Oxygen + NADPH => Calcitriol + NADP+ + H2O
2637. RE2240: NADPH + Oxygen + H+ + Calcidiol => H2O + NADP+ + 24,25-Dihydroxyvitamin D3
2638. RE1308: NADPH + Oxygen + H+ + Calcidiol => H2O + NADP+ + 23S,25-dihydroxyvitamin D3
2639. RE1306: NADH + Oxygen + H+ + Calcitriol => H2O + NAD+ + 1alpha,24R,25-trihydroxyvitamin D3
2640. RE1303: NADPH + Oxygen + H+ + Vitamin D3 => H2O + NADP+ + Calcidiol
2641. RE1307: NADH + Oxygen + H+ + 24,25-Dihydroxyvitamin D3 => H2O + NAD+ + 1alpha,24R,25-trihydroxyvitamin D3
2642. RE1309: NADH + Oxygen + H+ + 23S,25-dihydroxyvitamin D3 => H2O + NAD+ + 23S,25,26-trihydroxyvitamin D3
2643. RE1310: Oxygen + 23S,25,26-trihydroxyvitamin D3 => H2O2 + 25-hydroxyvitamin D3-26,23-lactol
2644. RE1311: Oxygen + 25-hydroxyvitamin D3-26,23-lactol => H2O2 + 25-hydroxyvitamin D3-26,23-lactone
2645. RE3142: NADPH + Oxygen + H+ + 1alpha,24R,25-trihydroxyvitamin D3 => H2O + NADP+ + 24-oxo-1alpha,25-dihydroxyvitamin D3
2646. RE2975: NADPH + Oxygen + H+ + 24-oxo-1alpha,25-dihydroxyvitamin D3 => H2O + NADP+ + 24-oxo-1alpha,23,25-trihydroxyvitamin D3
2647. RE3143: NADPH + Oxygen + H+ + 24,25,26,27-tetranor-1alpha,23-dihydroxyvitamin D3 => H2O + NADP+ + 24,25,26,27-tetranor-23-oxo-hydroxyvitamin D3
2648. RE3144: NADPH + Oxygen + 24,25,26,27-tetranor-23-oxo-hydroxyvitamin D3 => H2O + NADP+ + 1alpha-hydroxy-23-carboxy-24,25,26,27-tetranorvitamin D3
2649. RE2326: Phenylacetaldehyde + peroxyl radical <=> 8alpha-hydroxytocopherone + 7,8-epoxy-8alpha-hydroperoxytocopherone
2650. RE2376: Phenylacetaldehyde + peroxyl radical <=> H+ + 7,8-epoxy-8alpha-hydroperoxytocopherone + 4alpha,5-epoxy-8alpha-hydroperoxytocopherone
2651. RE2325: alpha-Tocopherol + Ubiquinone-10 <=> ubiquinol-10 + Phenylacetaldehyde
2652. RE2706: alpha-Tocopherol + Nitrite <=> NO2- + H+ + Phenylacetaldehyde
2653. RE2387: NADPH + Oxygen + H+ + alpha-Tocopherol => H2O + NADP+ + 13'-hydroxy-alpha-tocopherol
2654. RE2327: Ubiquinone-10 + alpha-tocopheryl hydroquinone <=> ubiquinol-10 + alpha-tocopheryl quinone
2655. RE3464: NADPH + Oxygen + H+ + alpha-Tocotrienol => H2O + NADP+ + 13'-hydroxy-alpha-tocotrienol
2656. RE2948: H+ + (+)-gama-tocopherol + peroxynitrite <=> H2O + 5-nitro-gama-tocopherol
2657. RE2382: NADPH + Oxygen + H+ + (+)-gama-tocopherol => H2O + NADP+ + 13'-hydroxy-gama-tocopherol
2658. RE2704: (+)-gama-tocopherol + Nitrite <=> NO2- + H+ + gama-tocopheroxyl radical
2659. RE3439: NADPH + Oxygen + H+ + gama-tocotrienol => H2O + NADP+ + 13'-dihydroxy-gama-tocotrienol
2660. RE3471: ATP + CoA + H2O + NAD+ + Oxygen + 13'-carboxy-gama-tocopherol => AMP + CoA + H2O2 + NADH + Pyrophosphate + Propanoyl-CoA + H+ + 11'-carboxy-gama-chromanol
2661. RE2533: CO2 + peroxynitrite <=> nitrosoperoxycarbonate
2662. RE2398: NADPH + Oxygen + H+ + 13'-hydroxy-gama-tocopherol => H2O + NADP+ + 13'-carboxy-gama-tocopherol
2663. RE2390: ATP + CoA + H2O + NAD+ + Oxygen + 11'-carboxy-gama-chromanol => Acetyl-CoA + AMP + H2O2 + NADH + Pyrophosphate + H+ + 9'-carboxy-gama-chromanol
2664. RE2697: ATP + CoA + H2O + NAD+ + Oxygen + 9'-carboxy-gama-chromanol => AMP + H2O2 + NADH + Pyrophosphate + Propanoyl-CoA + H+ + 7'-carboxy-gama-chromanol
2665. RE2392: ATP + CoA + H2O + NAD+ + Oxygen + 7'-carboxy-gama-chromanol => Acetyl-CoA + AMP + H2O2 + NADH + Pyrophosphate + H+ + 5'-carboxy-gama-chromanol
2666. RE2796: ATP + CoA + H2O + NAD+ + Oxygen + 5'-carboxy-gama-chromanol => AMP + H2O2 + NADH + Pyrophosphate + Propanoyl-CoA + H+ + gama-carboxyethyl-hydroxychroman
2667. RE2373: 8alpha-hydroxytocopherone <=> alpha-tocopheryl quinone
2668. RE2375: H2O + 7,8-epoxy-8alpha-hydroperoxytocopherone <=> H2O2 + 5,6-epoxy-alpha-tocopheryl quinone
2669. RE2377: H2O + 4alpha,5-epoxy-8alpha-hydroperoxytocopherone <=> H2O2 + 2,3-epoxy-alpha-tocopheryl quinone
2670. RE2383: NADPH + Oxygen + H+ + 13'-hydroxy-alpha-tocopherol => H2O + NADP+ + 13'-carboxy-alpha-tocopherol
2671. RE3472: ATP + CoA + H2O + NAD+ + Oxygen + 13'-carboxy-alpha-tocopherol => AMP + CoA + H2O2 + NADH + Pyrophosphate + Propanoyl-CoA + H+ + 11'-carboxy-alpha-chromanol
2672. RE3473: ATP + CoA + H2O + NAD+ + Oxygen + 7'-carboxy-alpha-chromanol => Acetyl-CoA + AMP + CoA + H2O2 + NADH + Pyrophosphate + H+ + 5'-carboxy-alpha-chromanol
2673. RE2396: ATP + CoA + H2O + NAD+ + Oxygen + 5'-carboxy-alpha-chromanol => AMP + H2O2 + NADH + Pyrophosphate + Propanoyl-CoA + H+ + 3'-carboxy-alpha-chromanol
2674. RE3442: ATP + CoA + H2O + NAD+ + Oxygen + 11'-carboxy-gama-tocotrienol => Acetyl-CoA + AMP + CoA + H2O2 + NADH + Pyrophosphate + H+ + 9'-carboxy-gama-tocotrienol
2675. RE2576: ATP + CoA + H2O + NAD+ + Oxygen + 9'-carboxy-gama-tocotrienol => AMP + H2O2 + NADH + Pyrophosphate + Propanoyl-CoA + 7'-carboxy-gama-tocotrienol
2676. RE3461: ATP + CoA + H2O + NAD+ + NADPH + Oxygen + H+ + 7'-carboxy-gama-tocotrienol => Acetyl-CoA + AMP + CoA + H2O2 + NADH + NADP+ + Pyrophosphate + H+ + 5'-carboxy-gama-chromanol
2677. RE3466: ATP + CoA + H2O + NAD+ + NADPH + Oxygen + H+ + 7'-carboxy-alpha-tocotrienol => Acetyl-CoA + AMP + CoA + H2O2 + NADH + NADP+ + Pyrophosphate + H+ + 5'-carboxy-alpha-chromanol
2678. RE3463: ATP + CoA + H2O + NAD+ + Oxygen + 11'-carboxy-alpha-tocotrienol => Acetyl-CoA + AMP + CoA + H2O2 + NADH + Pyrophosphate + H+ + 9'-carboxy-alpha-tocotrienol
2679. RE2700: ATP + CoA + H2O + NAD+ + Oxygen + 11'-carboxy-alpha-chromanol => Acetyl-CoA + AMP + H2O2 + NADH + Pyrophosphate + H+ + 9'-carboxy-alpha-chromanol
2680. RE2394: ATP + CoA + H2O + NAD+ + Oxygen + 9'-carboxy-alpha-chromanol => AMP + H2O2 + NADH + Pyrophosphate + Propanoyl-CoA + H+ + 7'-carboxy-alpha-chromanol
2681. RE2705: Nitrite + gama-tocopheroxyl radical <=> 5-nitro-gama-tocopherol
2682. RE3636: hydroxyl radical + gama-tocopheroxyl radical <=> 8alpha-hydroxy-gama-tocopherone
2683. RE3438: ATP + CoA + H2O + NAD+ + Oxygen + 13'-carboxy-gama-tocotrienol => AMP + H2O2 + NADH + Pyrophosphate + Propanoyl-CoA + 11'-carboxy-gama-tocotrienol
2684. RE3440: NADPH + Oxygen + H+ + 13'-hydroxy-gama-tocotrienol => H2O + NADP+ + 13'-carboxy-gama-tocotrienol
2685. RE3295: 8alpha-hydroxy-gama-tocopherone <=> gama-tocopheryl quinone
2686. RE3370: NADPH + Oxygen + H+ + 13'-hydroxy-alpha-tocotrienol => H2O + NADP+ + 13'-carboxy-alpha-tocotrienol
2687. RE3468: ATP + CoA + H2O + NAD+ + NADH + Oxygen + H+ + 13'-carboxy-alpha-tocotrienol => AMP + CoA + H2O2 + NAD+ + NADH + Pyrophosphate + Propanoyl-CoA + H+ + 11'-carboxy-alpha-tocotrienol
2688. R01074: ATP + Biotin => Pyrophosphate + Biotinyl-5'-AMP
2689. R01077: N6-D-Biotinyl-L-lysine + H2O => Biotin + L-Lysine
2690. R03645: Vitamin K <=> Vitamin K epoxide
2691. R03643: Vitamin K + NAD+ <=> Reduced Vitamin K + NADH
2692. R07000: Naphthalene + NADPH + Oxygen + H+ => (1R,2S)-Naphthalene 1,2-oxide + NADP+ + H2O
2693. R07001: Naphthalene + NADPH + Oxygen + H+ => (1S,2R)-Naphthalene 1,2-oxide + NADP+ + H2O
2694. R07017: Naphthalene-1,2-diol <=> 1,2-Naphthoquinone
2695. R07015: 1,2-Dihydronaphthalene-1,2-diol + NADP+ <=> Naphthalene-1,2-diol + NADPH + H+
2696. R07016: 1,2-Dihydronaphthalene-1,2-diol + NADPH + Oxygen + H+ => 1,2-Dihydroxy-3,4-epoxy-1,2,3,4-tetrahydronaphthalene + NADP+ + H2O
2697. R07098: Trichloroethene + NADPH + Oxygen + H+ => TCE epoxide + NADP+ + H2O
2698. R07099: Trichloroethene + NADPH + Oxygen + H+ => Chloral + NADP+ + H2O
2699. R07100: Trichloroethene + Glutathione <=> S-(1,2-Dichlorovinyl)glutathione + HCl
2700. R07105: Chloral hydrate + NADH + H+ <=> Trichloroethanol + NAD+ + H2O
2701. R07104: Chloral hydrate + NAD+ <=> Trichloroacetate + NADH + H+
2702. R07107: Trichloroethanol + NADPH + Oxygen + H+ => Trichloroacetate + NADP+ + H2O
2703. R07106: Trichloroethanol + UDPglucuronate <=> Trichloroethanol glucuronide + UDP
2704. R07079: Benzpyrene + NADPH + Oxygen + H+ => Benzo[a]pyrene-9,10-oxide + NADP+ + H2O
2705. R07080: Benzpyrene + NADPH + Oxygen + H+ => Benzo[a]pyrene-7,8-oxide + NADP+ + H2O
2706. R07081: Benzpyrene + NADPH + Oxygen + H+ => Benzo[a]pyrene-4,5-oxide + NADP+ + H2O
2707. RN0020: Benzpyrene + NADPH + Oxygen + H+ => Benzo[a]pyrene-2,3-oxide + NADP+ + H2O
2708. R07066: Bromobenzene + NADPH + Oxygen + H+ => Bromobenzene-3,4-oxide + NADP+ + H2O
2709. R07068: Bromobenzene + NADPH + Oxygen + H+ => Bromobenzene-2,3-oxide + NADP+ + H2O
2710. R07112: 1,2-Dibromoethane + NADPH + Oxygen + H+ => 2-Bromoacetaldehyde + NADP+ + H2O + Hydrobromic acid
2711. R07113: 1,2-Dibromoethane + Glutathione <=> Glutathione episulfonium ion + Hydrobromic acid
2712. R07102: TCE epoxide <=> Dichloroacetyl chloride
2713. R07123: Trichloroacetate <=> Dichloroacetate
2714. R07020: beta-Naphthol + NADPH + Oxygen + H+ => Naphthalene-1,2-diol + NADP+ + H2O
2715. R07018: alpha-Naphthol <=> 1,4-Dihydroxynaphthalene
2716. R07089: 1,1-Dichloroethylene + NADPH + Oxygen + H+ => 1,1-Dichloroethylene epoxide + NADP+ + H2O
2717. R07088: 1,1-Dichloroethylene + NADPH + Oxygen + H+ => 2,2-Dichloroacetaldehyde + NADP+ + H2O
2718. R07090: 1,1-Dichloroethylene + NADPH + Oxygen + H+ => Chloroacetyl chloride + NADP+ + H2O
2719. R07028: 1-Nitronaphthalene <=> 1-Nitrosonaphthalene
2720. R07022: 1-Nitronaphthalene + NADPH + Oxygen + H+ => 1-Nitronaphthalene-5,6-oxide + NADP+ + H2O
2721. R07021: 1-Nitronaphthalene + NADPH + Oxygen + H+ => 1-Nitronaphthalene-7,8-oxide + NADP+ + H2O
2722. R07075: 4-Bromophenol + NADPH + Oxygen + H+ => 4-Bromophenol-2,3-epoxide + NADP+ + H2O
2723. R07087: 9-Hydroxybenzo[a]pyrene + NADPH + Oxygen + H+ => 9-Hydroxybenzo[a]pyrene-4,5-oxide + NADP+ + H2O
2724. R07019: 1,4-Dihydroxynaphthalene <=> 1,4-Naphthoquinone
2725. R07013: (1R,2S)-Naphthalene 1,2-oxide + H2O <=> 1,2-Dihydronaphthalene-1,2-diol
2726. R07011: (1R,2S)-Naphthalene 1,2-oxide <=> beta-Naphthol
2727. R07009: (1R,2S)-Naphthalene 1,2-oxide <=> alpha-Naphthol
2728. R07002: (1R,2S)-Naphthalene 1,2-oxide + Glutathione <=> (1R)-Hydroxy-(2R)-glutathionyl-1,2-dihydronaphthalene
2729. R07014: (1S,2R)-Naphthalene 1,2-oxide + H2O <=> 1,2-Dihydronaphthalene-1,2-diol
2730. R07012: (1S,2R)-Naphthalene 1,2-oxide <=> beta-Naphthol
2731. R07010: (1S,2R)-Naphthalene 1,2-oxide <=> alpha-Naphthol
2732. R07004: (1S,2R)-Naphthalene 1,2-oxide + Glutathione <=> (1S)-Hydroxy-(2S)-glutathionyl-1,2-dihydronaphthalene
2733. R07003: (1S,2R)-Naphthalene 1,2-oxide + Glutathione <=> (1R)-Glutathionyl-(2R)-hydroxy-1,2-dihydronaphthalene
2734. R07029: 1-Nitrosonaphthalene <=> N-Hydroxy-1-aminonaphthalene
2735. R07030: N-Hydroxy-1-aminonaphthalene <=> 1-Naphthylamine
2736. R07005: (1R)-Hydroxy-(2R)-glutathionyl-1,2-dihydronaphthalene <=> (1R)-Hydroxy-(2R)-N-acetyl-L-cysteinyl-1,2-dihydronaphthalene
2737. R07008: (1S)-Hydroxy-(2S)-glutathionyl-1,2-dihydronaphthalene <=> (1S)-Hydroxy-(2S)-N-acetyl-L-cysteinyl-1,2-dihydronaphthalene
2738. R07006: (1R)-Glutathionyl-(2R)-hydroxy-1,2-dihydronaphthalene <=> (1R)-N-Acetyl-L-cysteinyl-(2R)-hydroxy-1,2-dihydronaphthalene
2739. R07007: (1R)-Glutathionyl-(2R)-hydroxy-1,2-dihydronaphthalene <=> (1R,2R)-3-[(1,2-Dihydro-2-hydroxy-1-naphthalenyl)thio]-2-
2740. R07027: 1-Nitronaphthalene-5,6-oxide + H2O <=> 1-Nitro-5,6-dihydroxy-dihydronaphthalene
2741. R07025: 1-Nitronaphthalene-5,6-oxide + Glutathione <=> 1-Nitro-5-hydroxy-6-glutathionyl-5,6-dihydronaphthalene
2742. R07026: 1-Nitronaphthalene-5,6-oxide + Glutathione <=> 1-Nitro-5-glutathionyl-6-hydroxy-5,6-dihydronaphthalene
2743. R07023: 1-Nitronaphthalene-7,8-oxide + Glutathione <=> 1-Nitro-7-hydroxy-8-glutathionyl-7,8-dihydronaphthalene
2744. R07024: 1-Nitronaphthalene-7,8-oxide + Glutathione <=> 1-Nitro-7-glutathionyl-8-hydroxy-7,8-dihydronaphthalene
2745. R07073: Bromobenzene-3,4-oxide <=> 4-Bromophenol
2746. R07071: Bromobenzene-3,4-oxide + H2O <=> Bromobenzene-3,4-dihydrodiol
2747. R07069: Bromobenzene-3,4-oxide + Glutathione <=> 3,4-Dihydro-3-hydroxy-4-S-glutathionyl bromobenzene
2748. R07074: Bromobenzene-2,3-oxide <=> 2-Bromophenol
2749. R07072: Bromobenzene-2,3-oxide + H2O <=> Bromobenzene-2,3-dihydrodiol
2750. R07070: Bromobenzene-2,3-oxide + Glutathione <=> 2,3-Dihydro-2-S-glutathionyl-3-hydroxy bromobenzene
2751. R07077: 4-Bromocatechol <=> 4-Bromo-3,5-cyclohexadiene-1,2-dione
2752. R07078: Bromobenzene-3,4-dihydrodiol <=> 4-Bromocatechol
2753. R07076: 4-Bromophenol-2,3-epoxide <=> 4-Bromocatechol
2754. R07086: Benzo[a]pyrene-9,10-oxide <=> 9-Hydroxybenzo[a]pyrene
2755. RN0023: Benzo[a]pyrene-9,10-oxide + H2O <=> Benzo[a]pyrene-9,10-diol
2756. R07082: Benzo[a]pyrene-7,8-oxide + H2O <=> Benzo[a]pyrene-7,8-diol
2757. R07083: Benzo[a]pyrene-4,5-oxide + Glutathione <=> 4,5-Dihydro-4-hydroxy-5-S-glutathionyl-benzo[a]pyrene
2758. RN0022: Benzo[a]pyrene-4,5-oxide + H2O <=> Benzo[a]pyrene-4,5-diol
2759. R07085: Benzo[a]pyrene-7,8-diol + NADPH + Oxygen + H+ => Benzo[a]pyrene-7,8-dihydrodiol-9,10-oxide + NADP+ + H2O
2760. R07084: Benzo[a]pyrene-7,8-diol + Glutathione <=> 7,8-Dihydro-7-hydroxy-8-S-glutathionyl-benzo[a]pyrene + H2O
2761. R07092: 1,1-Dichloroethylene epoxide + Glutathione <=> 2-(S-Glutathionyl)acetyl chloride + HCl
2762. R07095: 2,2-Dichloroacetaldehyde + H2O <=> 2,2-Dichloro-1,1-ethanediol
2763. R07091: 2,2-Dichloroacetaldehyde + Glutathione <=> S-(2,2-Dichloro-1-hydroxy)ethyl glutathione
2764. R07096: Chloroacetyl chloride + H2O <=> Chloroacetic acid
2765. R07093: Chloroacetyl chloride + Glutathione <=> S-(2-Chloroacetyl)glutathione + HCl
2766. R07124: 2-(S-Glutathionyl)acetyl glutathione + H2O <=> 2-S-Glutathionyl acetate + Glutathione
2767. R07097: 2-(S-Glutathionyl)acetyl chloride + H2O <=> 2-S-Glutathionyl acetate
2768. R07094: 2-(S-Glutathionyl)acetyl chloride + Glutathione <=> 2-(S-Glutathionyl)acetyl glutathione + HCl
2769. R07101: Chloral + H2O <=> Chloral hydrate
2770. R07103: Dichloroacetyl chloride <=> Dichloroacetate
2771. R07116: 2-Bromoacetaldehyde + Glutathione <=> S-(Formylmethyl)glutathione + Hydrobromic acid
2772. R07114: S-(Formylmethyl)glutathione <=> Thiodiacetic acid
2773. R07115: S-(Formylmethyl)glutathione <=> Thiodiacetic acid sulfoxide
2774. R07120: S-(Formylmethyl)glutathione <=> S-(2-Hydroxyethyl)glutathione
2775. R07117: Glutathione episulfonium ion + H2O <=> S-(2-Hydroxyethyl)glutathione
2776. R07119: Glutathione episulfonium ion <=> S-[2-(N7-Guanyl)ethyl]-N-acetyl-L-cysteine
2777. R07118: S-(2-Hydroxyethyl)glutathione <=> S-(2-Hydroxyethyl)-N-acetyl-L-cysteine
2778. RN0024: UDPglucuronate + Benzo[a]pyrene-2,3-diol => UDP + Benzo[a]pyrene-2,3-diol glucuronoside
2779. RN0025: UDPglucuronate + Benzo[a]pyrene-4,5-diol => UDP + Benzo[a]pyrene-4,5-diol glucuronoside
2780. RN0026: UDPglucuronate + Benzo[a]pyrene-9,10-diol => UDP + Benzo[a]pyrene-9,10-diol glucuronoside
2781. RN0021: Benzo[a]pyrene-2,3-oxide + H2O <=> Benzo[a]pyrene-2,3-diol
2782. RN0030: Dibenzo[a,l]pyrene + NADPH + Oxygen + H+ => Dibenzo[a,l]pyrene-11,12-epoxide + NADP+ + H2O
2783. RN0031: Dibenzo[a,l]pyrene-11,12-epoxide + H2O <=> Dibenzo[a,l]pyrene-11,12-diol
2784. RN0032: Dibenzo[a,l]pyrene-11,12-diol + NADPH + Oxygen + H+ => Dibenzo[a,l]pyrene-11,12-diol-13,14-epoxide + NADP+ + H2O
2785. RN0027: 7,12-Dimethylbenz[a]anthracene + NADPH + Oxygen + H+ => 7,12-Dimethylbenz[a]anthracene-3,4-oxide + NADP+ + H2O
2786. RN0028: 7,12-Dimethylbenz[a]anthracene-3,4-oxide + H2O <=> 7,12-Dimethylbenz[a]anthracene-3,4-diol
2787. RN0029: 7,12-Dimethylbenz[a]anthracene-3,4-diol + NADPH + Oxygen + H+ => 7,12-Dimethylbenz[a]anthracene-3,4-diol-1,2-epoxide + NADP+ + H2O
2788. R00078: Oxygen + Fe2+ + H+ <=> Fe3+ + H2O
2789. R00292: UDPglucose + Amylose => UDP + Amylose
2790. R00725: ITP + D-Glucose => IDP + D-Glucose 6-phosphate
2791. R00629: Alcohol + 3'-Phosphoadenylyl sulfate => Alkyl sulfate + Adenosine 3',5'-bisphosphate
2792. R00801: Sucrose + H2O => D-Fructose + D-Glucose
2793. R00802: Sucrose + H2O => beta-D-Fructose + alpha-D-Glucose
2794. R00876: ITP + D-Fructose => IDP + D-Fructose 6-phosphate
2795. R00289: UTP + D-Glucose 1-phosphate => Pyrophosphate + UDPglucose
2796. R01718: Isomaltose + H2O => alpha-D-Glucose
2797. R00772: D-Mannose 6-phosphate <=> D-Fructose 6-phosphate
2798. R05196: (1,4-alpha-D-Glucosyl)n + Glucose <=> Maltose
2799. R01790: Starch + H2O <=> alpha-D-Glucose + Starch
2800. R02109: Starch + H2O <=> Amylose + alpha-D-Glucose
2801. R02111: Starch + Orthophosphate => Amylose + D-Glucose 1-phosphate
2802. R02108: Starch + H2O => Dextrin + Starch
2803. R02123: Retinal + NAD+ + H2O <=> Retinoate + NADH
2804. R02364: Quinone + NADPH <=> Semiquinone + NADP+
2805. R02389: UDPglucuronate + Bilirubin => UDP + Bilirubin beta-diglucuronide
2806. R02363: Hydroquinone + Oxygen => Quinone + H2O
2807. R01778: (3S)-3-Hydroxyacyl-CoA + NAD+ <=> 3-Oxoacyl-CoA + NADH
2808. R02110: Amylose <=> Starch
2809. R01791: Dextrin + H2O <=> alpha-D-Glucose + Dextrin
2810. R00010: alpha,alpha-Trehalose + H2O => D-Glucose
2811. R03486: UDP-D-galactose + beta-D-Galactosyl-1,4-beta-D-glucosylceramide => UDP + Trihexosylceramide
2812. R04493: UDP-N-acetyl-D-glucosamine + beta-D-Galactosyl-1,4-beta-D-glucosylceramide => UDP + N-Acetyl-D-glucosaminyl-1,3-beta-D-galactosyl-1,4-D-
2813. R03527: D-Glucoside + H2O => ROH + alpha-D-Glucose
2814. R03920: ATP + beta-D-Fructose => ADP + beta-D-Fructose 6-phosphate
2815. R02957: D-Glucuronolactone + NAD+ + H2O <=> D-Glucarate + NADH + H+
2816. R01959: L-Formylkynurenine + H2O <=> Formate + L-Kynurenine
2817. R04182: UDP-N-acetyl-D-galactosamine + Globoside => UDP + N-Acetyl-D-galactosaminyl-N-Acetyl-D-galactosaminyl-1,3-D-
2818. R03259: 3',5'-Cyclic nucleotide + H2O <=> Nucleoside 5'-phosphate
2819. R05631: UDP-N-acetyl-D-galactosamine + Trihexosylceramide => UDP + Globoside
2820. R04656: CMP-N-acetylneuraminate + beta-D-Galactosyl-1,4-N-acetyl-beta-D-glucosaminyl-1,3-beta-D- <=> CMP + alpha-N-Acetylneuraminyl-2,3-beta-D-galactosyl-1,4-N-acetyl-beta-D-
2821. R04671: 4alpha-Methylcholesta-8-en-3beta-ol <=> Methostenol
2822. R06893: 4-Hydroxyphenyl acetate + H2O <=> Hydroquinone + Acetate
2823. RE2675: Oxygen + H+ + Dihydroceramide + NAD(P)H => ceramide d18:1(4c) + H2O + NAD(P)+
2824. RE2696: NO2- + hydroxyl radical <=> HO- + Nitrite